DDX50: innate immunity interactions
Curated in InnateDB. Organism: Homo sapiens.

EED interacts with DDX50 (physical association). anti bait coimmunoprecipitation, epithelial cell, prostate gland, PMID 24457600; affinity chromatography technology, PMID 24457600
RNF2 interacts with DDX50 (physical association). anti bait coimmunoprecipitation, epithelial cell, prostate gland, PMID 24457600; affinity chromatography technology, PMID 24457600